Automatic matches of the figure's words to Homo sapiens gene names (unchecked): RPL14, RPL10A, RPL31, RPL35, RPL7, RPLP1, ELL, ELF3, RPS2, REST

Caption: The EIF2 signaling pathway was identified as one of the top canonical pathways affected by CELF1 knockdown using Ingenuity Pathway Analysis software. This pathway is shown with a molecule activity predictor (MAP) overlay from differential gene expression analysis of the RNA-seq dataset. Green indicates reduced expression in si2-transfected versus mock-transfected cardiomyocytes, whereas red/pink would indicate increased expression. Blue indicates predicted inhibition, whereas orange indicates predicted activation. The degree of saturation indicates the level of observed change or predicted effect. The 40S and 60S ribosome subunits (highlighted in magenta) have been expanded to show individual members of the complexes.
Paper: Identification of Targets of CUG-BP, Elav-Like Family Member 1 (CELF1) Regulation in Embryonic Heart Muscle. Yotam Blech-Hermoni, et al. PLoS One. 2016;11(2):e0149061. PMC4750973, F5
Pathway figure: Identification of Targets of CUG-BP, Elav-Like Family Member 1 (CELF1) Regulation in Embryonic Heart Muscle
